Organism: Homo sapiens
Source: CORUM
Cell line: HeLa cell
Purification: affinity chromatography technology
Reference: PMID 20176811

Subunits (2):
- CDC5L (cell division cycle 5 like): Cell division cycle 5-like protein
- PRPF19 (pre-mRNA processing factor 19): Pre-mRNA-processing factor 19

Complex: CDC5L-PRPF19 core complex
Synonyms: CDC5L-PRP19 core complex
Functions: mRNA splicing, via spliceosome; nucleus
